6-thio-2'-deoxyguanosine-5'-triphosphate
Homo sapiens, Comparative Toxicogenomics Database, MeSH C000625641

Interactions in context:
- POLB protein binds to and results in increased metabolism of 6-thio-2'-deoxyguanosine-5'-triphosphate (PMID 28862449)

Effects on cell and tissue processes:
- [POLB protein binds to and results in increased metabolism of 6-thio-2'-deoxyguanosine-5'-triphosphate] which results in increased DNA modification (PMID 28862449)
